Text mining of the figure suggests these Homo sapiens genes: MT-CYB, MT-ND6, MT-ND3, MT-ND2, SDHD, SI, MT-CO3, BED
Text mining of the figure suggests these Mus musculus genes: mt-Cytb, fm, Bel, mt-Nd6, mt-Nd3, mt-Nd2, Sdhd, mt-Co3, cy

Caption: KEGG pathway mapping overlay for acidic pHe upregulated genes pertinent to OXPHOS. The data represent differential expression profiles specific to mitochondrial respiratory function for N2a cells cultured under pHe acidic (approximately 6.8) versus alkaline (approximately 7.55) for 24 h.
Paper: Pericellular pH homeostasis is a primary function of the Warburg effect: Inversion of metabolic systems to control lactate steady state in tumor cells. Elizabeth A. Mazzio, et al. Cancer Sci. 2012 Mar;103(3):422-432. PMC3294166, F8
Pathway figure: KEGG pathway mapping overlay for acidic pHe upregulated genes pertinent to OXPHOS
